L-threonine biosynthesis in Clostridium botulinum (strain 657 / Type Ba4)

Class: Amino-acid biosynthesis

Sub-pathway: L-threonine from L-aspartate
Step 4 of 5: Homoserine kinase, gene thrB (CLJ_B1748), UniProt C3KW44, EC 2.7.1.39
  L-homoserine + ATP = O-phospho-L-homoserine + ADP + H(+) [RHEA:13985]
  Location: Cytoplasm
  Function: Catalyzes the ATP-dependent phosphorylation of L-homoserine to L-homoserine phosphate.
  Evidence for the pathway: by sequence model
